# chaperonin ATPase
EC 5.6.1.7
Class: Isomerases > Isomerases altering macromolecular conformation > Enzymes altering polypeptide conformation or assembly
Systematic name: ATP phosphohydrolase (polypeptide-unfolding)
Also called: chaperonin

## Reaction
- ATP + H2O + an unfolded polypeptide = ADP + phosphate + a folded polypeptide

## Substrates
- ATP; H2O; unfolded polypeptide

## Products
- ADP; phosphate; folded polypeptide

## Comment
- Multisubunit proteins with 2x7 (Type I, in most cells) or 2x8 (Type II, in Archaea) ATP-binding sites involved in maintaining an unfolded polypeptide structure before folding or entry into mitochondria and chloroplasts. Molecular masses of subunits ranges from 10-90 kDa. They are a subclass of molecular chaperones that are related to EC 5.6.1.5 (proteasome ATPase).

## Orthologs
- chaperonin GroEL (groEL, HSPD1, K04077): human HSPD1; budding yeast TCM62, HSP60; Arabidopsis Cpn60beta4, CPN60B, CPN60A, HSP60-2, Cpn60beta2, HSP60-3A, HSP60, Cpn60alpha2, Cpn60beta3; E. coli groL

## History
- EC 5.6.1.7 created 2000 as EC 3.6.4.9, transferred 2018 to EC 5.6.1.7

## References
- Hemmingsen SM et al. Homologous plant and bacterial proteins chaperone oligomeric protein assembly. Nature 333:330-4 (1988) PMID:2897629
- Lubben TH et al. Several proteins imported into chloroplasts form stable complexes with the GroEL-related chloroplast molecular chaperone. Plant Cell 1:1223-30 (1989) PMID:2577724
- In: Ellis RJ (ed). The Chaperonins. San Diego: Academic Press; 1996.
- Ranson NA et al. Chaperonins. Biochem J 333 ( Pt 2):233-42 (1998) PMID:9657960
